Pathway figure: Schematic of the integrin signaling pathway in glioblastoma
Paper: In Situ Analysis of Integrin and Growth Factor Receptor Signaling Pathways in Human Glioblastomas Suggests Overlapping Relationships with Focal Adhesion Kinase Activation. Markus J. Riemenschneider, et al. Am J Pathol. 2005 Nov;167(5):1379-1387. PMC1603783, Figure 5

Caption: Schematic of the integrin signaling pathway in glioblastoma. Overall FAK activation may be primarily accomplished by direct GFR signaling. However, in certain morphologically defined regions (perivascular, perinecrotic, tumor infiltration zone), in which extracellular matrix components (ECM) are present, integrins are up-regulated in a GFR-overexpressed background and might enhance FAK and ERK1/2 phosphorylation, potentially resulting in increased motility and transcription.
